RRP9 (ribosomal RNA processing 9, small subunit (SSU) processome component, homolog (yeast))
Signalling relations curated in SPIKE. Organism: Homo sapiens.

- Interacts with: RAP2A (Y2H) [PMID 18624398]